Pathway: L-arginine biosynthesis
Organism: Vibrio vulnificus (strain CMCP6)

Class: Amino-acid biosynthesis

Regulator: Arginine repressor, gene argR (VV1_0674), UniProt Q8DEC1
  Location: Cytoplasm
  Function: Regulates arginine biosynthesis genes.

Sub-pathway: L-ornithine from N(2)-acetyl-L-ornithine (linear)
Step 1 of 1: Acetylornithine deacetylase, gene argE (VV1_1370), UniProt Q8DCN1, EC 3.5.1.16
  N(2)-acetyl-L-ornithine + H2O = L-ornithine + acetate [RHEA:15941]
  Cofactors: Zn(2+), Co(2+), glutathione
  Location: Cytoplasm
  Function: Catalyzes the hydrolysis of the amide bond of N(2)-acetylated L-amino acids. Cleaves the acetyl group from N-acetyl-L-ornithine to form L-ornithine, an intermediate in L-arginine biosynthesis pathway, and a branchpoint in the synthesis of polyamines.
  Evidence for the pathway: by sequence model

Sub-pathway: N(2)-acetyl-L-ornithine from L-glutamate
Step 1 of 4: Amino-acid acetyltransferase, gene argA (VV1_1799), UniProt P59294, EC 2.3.1.1
  L-glutamate + acetyl-CoA = N-acetyl-L-glutamate + CoA + H(+) [RHEA:24292]
  Location: Cytoplasm
Step 2 of 4: Acetylglutamate kinase, gene argB (VV1_1372), UniProt P59304, EC 2.7.2.8
  N-acetyl-L-glutamate + ATP = N-acetyl-L-glutamyl 5-phosphate + ADP [RHEA:14629]
  Location: Cytoplasm
  Function: Catalyzes the ATP-dependent phosphorylation of N-acetyl-L-glutamate.
  Evidence for the pathway: by sequence model
Step 3 of 4: N-acetyl-gamma-glutamyl-phosphate reductase, gene argC (VV1_1371), UniProt P59313, EC 1.2.1.38
  N-acetyl-L-glutamate 5-semialdehyde + phosphate + NADP(+) = N-acetyl-L-glutamyl 5-phosphate + NADPH + H(+) [RHEA:21588]
  Location: Cytoplasm
  Function: Catalyzes the NADPH-dependent reduction of N-acetyl-5-glutamyl phosphate to yield N-acetyl-L-glutamate 5-semialdehyde.
  Evidence for the pathway: by sequence model
Step 4 of 4: Acetylornithine aminotransferase, gene argD (VV1_1313), UniProt P59323, EC 2.6.1.11
  N(2)-acetyl-L-ornithine + 2-oxoglutarate = N-acetyl-L-glutamate 5-semialdehyde + L-glutamate [RHEA:18049]
  Cofactors: pyridoxal 5'-phosphate
  Location: Cytoplasm
  Evidence for the pathway: by sequence model

Sub-pathway: carbamoyl phosphate from bicarbonate
Step 1 of 1: Carbamoyl phosphate synthase small chain, gene carA (VV1_0566), UniProt Q8DEM1, EC 6.3.5.5
  hydrogencarbonate + L-glutamine + 2 ATP + H2O = carbamoyl phosphate + L-glutamate + 2 ADP + phosphate + 2 H(+) [RHEA:18633]
  L-glutamine + H2O = L-glutamate + NH4(+) [RHEA:15889]
  Evidence for the pathway: by sequence model
Step 1 of 1: Carbamoyl phosphate synthase large chain, gene carB (VV1_0565), UniProt Q8DEM2, EC 6.3.4.16, 6.3.5.5
  hydrogencarbonate + L-glutamine + 2 ATP + H2O = carbamoyl phosphate + L-glutamate + 2 ADP + phosphate + 2 H(+) [RHEA:18633]
  hydrogencarbonate + NH4(+) + 2 ATP = carbamoyl phosphate + 2 ADP + phosphate + 2 H(+) [RHEA:18029]
  Cofactors: Mg(2+), Mn(2+)
  Evidence for the pathway: by sequence model

Sub-pathway: L-arginine from L-ornithine and carbamoyl phosphate
Step 1 of 3: Ornithine carbamoyltransferase, gene argF (VV1_1466), UniProt Q8DCF5, EC 2.1.3.3
  carbamoyl phosphate + L-ornithine = L-citrulline + phosphate + H(+) [RHEA:19513]
  Location: Cytoplasm
  Function: Reversibly catalyzes the transfer of the carbamoyl group from carbamoyl phosphate (CP) to the N(epsilon) atom of ornithine (ORN) to produce L-citrulline.
  Evidence for the pathway: by sequence model
Step 2 of 3: Argininosuccinate synthase, gene argG (VV1_1373), UniProt Q8DCN0, EC 6.3.4.5
  L-citrulline + L-aspartate + ATP = 2-(N(omega)-L-arginino)succinate + AMP + diphosphate + H(+) [RHEA:10932]
  Location: Cytoplasm
  Evidence for the pathway: by sequence model
Step 3 of 3: Bifunctional protein ArgH, gene argH (VV1_1374), UniProt Q8DCM9, EC 4.3.2.1, 2.3.1.-
  2-(N(omega)-L-arginino)succinate = fumarate + L-arginine [RHEA:24020]
  Location: Cytoplasm
